Pathway figure: Bridging role of hepatokines in AD and metabolic disorders
Paper: Bridging systemic metabolic dysfunction and Alzheimer’s disease: the liver interface. Dan Song, et al. Mol Neurodegener. 2025;20(NA). PMC12121119, F3
Candidate Homo sapiens genes, from OCR of the figure and alias matching: FGF21, KLB, ANGPTL3, SMAD2, SMAD3, CREB1, SHBG, SELENOP, IFNG, LRP1, GPX4, TLR4, MANF

Caption: The bridging role of hepatokines in AD and metabolic disorders. This figure highlights the central role of hepatokines in linking AD and metabolic disorders through mechanisms involving IR, neuroinflammation, and oxidative stress. In IR, FGF-21 binds to KLB receptors to promote GLUT-1-mediated glucose uptake and alleviate IR, while ANGPTL3 increases blood TG levels by inhibiting LPL activity. SELENOP suppresses AMPK phosphorylation, reducing ACC phosphorylation, thereby enhancing fatty acid synthesis and exacerbating IR. Reduced levels of Fetuin-A attenuate TGFBR signaling in pancreatic islets, inhibit SMAD2/3 phosphorylation, and regulate insulin secretion. SHBG enhances IR by regulating glucose transporter expression through the cAMP/PKA/CREB1 signaling pathway. In neuroinflammation, ApoJ stimulates microglia, enhancing reactive nitrogen intermediates and pro-inflammatory cytokines like TNF-α. Concurrently, Fetuin-A facilitates macrophage migration and polarization via the JNK-c-Jun-IFN-γ–JAK2–STAT1 pathway, intensifying adipose tissue inflammation. Conversely, FGF-21 inhibits NF-κB signaling via the TLR4 receptor, and MANF provides neuroprotection by suppressing NF-κB during ER stress and activating the AKT/GSK3β-Nrf2 axis. In oxidative stress, FGF-21 activates FGFR1 to destabilize the Keap1-Nrf2 complex, enabling Nrf2 to initiate the antioxidant response, while SELENOP binds to LRP-1 to maintain Gpx4 activity and prevent lipid peroxidation
